# ITGB3 mutation
KEGG variant 3690v1, Homo sapiens
Type: Loss of function
Gene: ITGB3  integrin beta-3 precursor

[Variations]
  mutations; OmimVar: 173470

[Networks]
  Efferocytosis (nt06535)
  IgSF CAM signaling (nt06546)
  Integrin signaling (nt06548)

[Diseases]
  Glanzmann thrombasthenia (H00226)
  Bleeding disorder platelet-type (H01235)

[References]
  Bajt ML et al. A spontaneous mutation of integrin alpha IIb beta 3 (platelet glycoprotein IIb-IIIa) helps define a ligand binding site. J Biol Chem 267:3789-94 (1992) PMID:1371279
  Gresele P et al. Dominant inheritance of a novel integrin beta3 mutation associated with a hereditary macrothrombocytopenia and platelet dysfunction in two Italian  families. Haematologica 94:663-9 (2009) doi:10.3324/haematol.2008.002246
